ABHD18 (Homo sapiens): relations recorded in Comparative Toxicogenomics Database
This database curates links between chemicals and genes. Its gene-to-gene pairs are inferred by rule, often only because both genes are linked to the same chemical, so the cited papers may not show a direct effect.

ABHD18 has its expression controlled by TP53 [PMID 19363521].
ABHD18 is affected by 5-aza-2'-deoxycytidine [PMID 19363521]; acrylamide [PMID 32763439]; atrazine [PMID 22378314]; copper(II) sulfate [PMID 19549813]; cyclosporin A [PMID 27989131]; diazinon [PMID 22964155]; doxorubicin [PMID 29803840]; hydrogen peroxide [PMID 18951874]; methyl methanesulfonate [PMID 23649840]; potassium chromate [PMID 22714537].